EFM1
Saccharomyces cerevisiae S288C, Gene Ontology annotations (SGD)

Regulator gene: S000001031, protein-lysine N-methyltransferase

Targets (1):
- TEF1 (S000006284), translation elongation factor EF-1 alpha: target of protein-lysine N-methyltransferase activity, mutant phenotype, PMID 22522802
